Organism: Bacillus thuringiensis subsp. konkukian (strain 97-27)

Sub-pathway: L-threonine from L-aspartate
Step 4 of 5: Homoserine kinase, gene thrB (BT9727_1801), UniProt Q6HJZ3, EC 2.7.1.39
  L-homoserine + ATP = O-phospho-L-homoserine + ADP + H(+) [RHEA:13985]
  Location: Cytoplasm
  Evidence for the pathway: by sequence model

Pathway: L-threonine biosynthesis (amino-acid biosynthesis) in Bacillus thuringiensis subsp. konkukian (strain 97-27).
